Pathway: molybdopterin biosynthesis
Organism: Escherichia coli O17:K52:H18 (strain UMN026 / ExPEC)

Class: Cofactor biosynthesis

Member: GTP 3',8-cyclase, gene moaA (ECUMN_0924), UniProt B7NA81, EC 4.1.99.22
  GTP + AH2 + S-adenosyl-L-methionine = (8S)-3',8-cyclo-7,8-dihydroguanosine 5'-triphosphate + 5'-deoxyadenosine + L-methionine + A + H(+) [RHEA:49576]
  Cofactors: [4Fe-4S] cluster
  Function: Catalyzes the cyclization of GTP to (8S)-3',8-cyclo-7,8-dihydroguanosine 5'-triphosphate.
  Evidence for the pathway: by sequence model
Member: Cyclic pyranopterin monophosphate synthase, gene moaC (ECUMN_0926), UniProt B7NA83, EC 4.6.1.17
  (8S)-3',8-cyclo-7,8-dihydroguanosine 5'-triphosphate = cyclic pyranopterin phosphate + diphosphate [RHEA:49580]
  Evidence for the pathway: by sequence model
